MNXR199386: Kdo2-lipid A phosphoethanolamine 7''-transferase

Reaction: lipid A-core oligosaccharide (E. coli K-12 core type) + a phosphatidylethanolamine = lipid A-core oligosaccharide phosphoethanolamine (KdoII) + a 1,2-diacyl-sn-glycerol
Mass and charge balanced.
Compounds:
- lipid A-core oligosaccharide (E. coli K-12 core type) (MNXM1372373; metacycM:CPD-21359), C162H282N2O89P4, charge -10, SMILES CCCCCCCCCCCCCC(=O)O[C@H](CCCCCCCCCCC)CC(=O)O[C@@H]1[C@@H](NC(=O)C[C@@H](CCCCCCCCCCC)OC(=O)CCCCCCCCCCC)[C@H](OC[C@H]2O[C@H](OP(=O)([O-])[O-])[C@H](NC(=O)C[C@H](O)CCCCCCCCCCC)[C@@H](OC(=O)C[C@H](O)CCCCCCCCCCC)[C@@H]2O)O[C@H](CO[C@]2(C(=O)[O-])C[C@@H](O[C@]3(C(=O)[O-])C[C@@H](O)[C@@H](O)[C@@H]([C@H](O)CO)O3)[C@@H](O[C@H]3O[C@H]([C@@H](O)CO)[C@@H](OP(=O)([O-])[O-])[C@H](O[C@H]4O[C@H]([C@H](O)CO[C@H]5O[C@H]([C@@H](O)CO)[C@@H](O)[C@H](O)[C@@H]5O)[C@@H](OP(=O)([O-])[O-])[C@H](O[C@H]5O[C@H](CO[C@H]6O[C@H](CO)[C@H](O)[C@H](O)[C@H]6O)[C@@H](O)[C@H](O[C@H]6O[C@H](CO)[C@@H](O)[C@H](O)[C@H]6O[C@H]6O[C@H](CO[C@H]7O[C@H]([C@@H](O)CO)[C@@H](O)[C@H](O)[C@@H]7O)[C@@H](O)[C@H](O)[C@H]6O)[C@H]5O)[C@@H]4O)[C@@H]3O)[C@@H]([C@H](O)CO)O2)[C@H]1OP(=O)([O-])[O-]
- a phosphatidylethanolamine (MNXM734020; metacycM:L-1-PHOSPHATIDYL-ETHANOLAMINE), C7H12NO8P*2, charge 0, SMILES [*]C(=O)OC[C@H](COP(=O)([O-])OCC[NH3+])OC([*])=O
- lipid A-core oligosaccharide phosphoethanolamine (KdoII) (MNXM1559535; metacycM:CPD-24804), C164H288N3O92P5, charge -10, SMILES CCCCCCCCCCCCCC(=O)O[C@H](CCCCCCCCCCC)CC(=O)O[C@@H]1[C@@H](NC(=O)C[C@@H](CCCCCCCCCCC)OC(=O)CCCCCCCCCCC)[C@H](OC[C@H]2O[C@H](OP(=O)([O-])[O-])[C@H](NC(=O)C[C@H](O)CCCCCCCCCCC)[C@@H](OC(=O)C[C@H](O)CCCCCCCCCCC)[C@@H]2O)O[C@H](CO[C@]2(C(=O)[O-])C[C@@H](O[C@]3(C(=O)[O-])C[C@@H](O)[C@@H](O)[C@@H]([C@@H](CO)OP(=O)([O-])OCC[NH3+])O3)[C@@H](O[C@@H]3O[C@H]([C@@H](O)CO)[C@@H](OP(=O)([O-])[O-])[C@@H](O[C@@H]4O[C@H]([C@H](O)CO[C@H]5O[C@H]([C@@H](O)CO)[C@@H](O)[C@H](O)[C@@H]5O)[C@@H](OP(=O)([O-])[O-])[C@H](O[C@H]5O[C@H](CO[C@H]6O[C@H](CO)[C@H](O)[C@H](O)[C@H]6O)[C@@H](O)[C@H](O[C@H]6O[C@H](CO)[C@@H](O)[C@H](O)[C@H]6O[C@H]6O[C@H](CO[C@H]7O[C@H]([C@@H](O)CO)[C@@H](O)[C@H](O)[C@@H]7O)[C@@H](O)[C@H](O)[C@H]6O)[C@H]5O)[C@@H]4O)[C@@H]3O)[C@@H]([C@H](O)CO)O2)[C@H]1OP(=O)([O-])[O-]
- a 1,2-diacyl-sn-glycerol (MNXM738562; metacycM:DIACYLGLYCEROL), C5H6O5*2, charge 0, SMILES [*]C(=O)OC[C@H](CO)OC([*])=O
EC numbers: 2.7.8.42 (Kdo2-lipid A phosphoethanolamine 7''-transferase)

The same reaction in each source database:
- MetaCyc RXN-22561: a phosphatidylethanolamine + lipid A-core oligosaccharide (E. coli K-12 core type) => a 1,2-diacyl-sn-glycerol + lipid A-core oligosaccharide phosphoethanolamine (KdoII)
